Pathway: glycolysis
Organism: Oryza sativa subsp. indica (Rice)

Class: Carbohydrate degradation

Sub-pathway: pyruvate from D-glyceraldehyde 3-phosphate
Step 1 of 5: Glyceraldehyde-3-phosphate dehydrogenase, cytosolic, gene GAPC, UniProt A2YQT7, EC 1.2.1.12
  D-glyceraldehyde 3-phosphate + phosphate + NAD(+) = (2R)-3-phospho-glyceroyl phosphate + NADH + H(+) [RHEA:10300]
  Location: Cytoplasm
  Function: Key enzyme in glycolysis that catalyzes the first step of the pathway by converting D-glyceraldehyde 3-phosphate (G3P) into 3-phospho-D-glyceroyl phosphate. Essential for the maintenance of cellular ATP levels and carbohydrate metabolism (By similarity).
Step 5 of 5: Pyruvate kinase 1, cytosolic, gene OsI_35105, UniProt B8BJ39, EC 2.7.1.40
  pyruvate + ATP = phosphoenolpyruvate + ADP + H(+) [RHEA:18157]
  Cofactors: Mg(2+), K(+)
  Location: Cytoplasm, cytosol
  Evidence for the pathway: curator inference
Step 5 of 5: Pyruvate kinase 2, cytosolic, gene OsI_37456, UniProt B8BM17, EC 2.7.1.40
  pyruvate + ATP = phosphoenolpyruvate + ADP + H(+) [RHEA:18157]
  Cofactors: Mg(2+), K(+)
  Location: Cytoplasm, cytosol
  Evidence for the pathway: curator inference
